Equation: (1'S,5'R)-5'-hydroxyaverantin + NAD(+) = (S)-5'-oxoaverantin + NADH + 2 H(+)
Left side:
- (1'S,5'R)-5'-hydroxyaverantin: CHEBI:71536; formula C20H20O8, charge 0; SMILES C[C@@H](O)CCC[C@H](O)c1c(O)cc2c(c1O)C(=O)c1c(O)cc(O)cc1C2=O
- NAD(+) [NAD(1−)]: CHEBI:57540; formula C21H26N7O14P2, charge -1; SMILES NC(=O)c1ccc[n+]([C@@H]2O[C@H](COP(=O)([O-])OP(=O)([O-])OC[C@H]3O[C@@H](n4cnc5c(N)ncnc54)[C@H](O)[C@@H]3O)[C@@H](O)[C@H]2O)c1
Right side:
- (S)-5'-oxoaverantin [(S)-5'-oxoaverantin(1−)]: CHEBI:77933; formula C20H17O8, charge -1; SMILES CC(=O)CCC[C@H](O)c1c(O)cc2c(c1O)C(=O)c1c(O)cc([O-])cc1C2=O
- NADH [NADH(2−)]: CHEBI:57945; formula C21H27N7O14P2, charge -2; SMILES NC(=O)C1=CN([C@@H]2O[C@H](COP(=O)([O-])OP(=O)([O-])OC[C@H]3O[C@@H](n4cnc5c(N)ncnc54)[C@H](O)[C@@H]3O)[C@@H](O)[C@H]2O)C=CC1
- 2 x H(+) [hydron]: CHEBI:15378; formula H, charge 1; SMILES [H+]
Reaction SMILES (left to right): C[C@@H](O)CCC[C@H](O)C1=C(O)C2=C(C=C1O)C(=O)C1=C(C2=O)C(O)=CC(O)=C1.NC(=O)C1=CC=C[N+]([C@@H]2O[C@H](COP(=O)([O-])OP(=O)([O-])OC[C@H]3O[C@@H](N4C=NC5=C4N=CN=C5N)[C@H](O)[C@@H]3O)[C@@H](O)[C@H]2O)=C1>>CC(=O)CCC[C@H](O)C1=C(O)C2=C(C=C1O)C(=O)C1=C(C2=O)C(O)=CC([O-])=C1.NC(=O)C1=CN([C@@H]2O[C@H](COP(=O)([O-])OP(=O)([O-])OC[C@H]3O[C@@H](N4C=NC5=C4N=CN=C5N)[C@H](O)[C@@H]3O)[C@@H](O)[C@H]2O)C=CC1.[H+].[H+]
Status: approved, chemically balanced.

Enzymes curated in Swiss-Prot (3 proteins, 3 organisms):
- Aspergillus parasiticus (strain ATCC 56775 / NRRL 5862 / SRRC 143 / SU-1): aflH (P87017; physiological direction left-to-right; experimental; PMID:14602595)
- Aspergillus nidulans (strain FGSC A4 / ATCC 38163 / CBS 112.46 / NRRL 194 / M139) (Emericella nidulans): swtcG (A0A1U8QGV2; by similarity)
- Dothistroma septosporum (strain NZE10 / CBS 128990) (Red band needle blight fungus) (Mycosphaerella pini): adhA (M2YJK1; by similarity)

Literature: PMID:14602595, PMID:11055914

Enzyme classification: EC 1.1.1.352, 5'-hydroxyaverantin dehydrogenase
Cross-references: MetaCyc RXN-9484; KEGG R10311
Rhea entry RHEA:35479.
